Organism: Homo sapiens
Source: DisGeNet, disease

Members (6):
1. CSF3, DHFR, EPO, MECOM, RPL27A, SLC46A1

Category: Pancytopenia